AGPS (Homo sapiens): relations recorded in PathBank
These relations were computed from reaction records, so a cited paper may support only one of the underlying steps.

AGPS catalyses a step that precedes the step catalysed by CPT2; CRAT; SCP2 [PMID 1703300, 8186247, 8656081, 9245689, 9536089, 10215861 and 5 more].